Relations of Homo sapiens PGM2L1 in Comparative Toxicogenomics Database, through Pathway Commons
This database curates links between chemicals and genes. Its gene-to-gene pairs are inferred by rule, often only because both genes are linked to the same chemical, so the cited papers may not show a direct effect.

PGM2L1 has its expression controlled by EGF [PMID 24758408]; FGF2 [PMID 37664457]; NOG [PMID 27188386]; PPARA [PMID 19710929]; TGFB1 [PMID 30165855].
PGM2L1 is affected by 17beta-estradiol [PMID 20660070, 24758408, 30165855, 31614463]; 2,2',4,4'-Tetrabromodiphenyl ether [PMID 19095052]; 2-palmitoylglycerol [PMID 37199045]; CGP 52608 [PMID 28238834]; Enterolactone [PMID 19167446]; FR900359 [PMID 37730182]; N-Nitrosopyrrolidine [PMID 32234424]; N-nitrosodiethylamine [PMID 21527772]; O-methyleugenol [PMID 32234424]; Resveratrol [PMID 19167446]; all-trans-retinoic acid [PMID 23830798]; aristolochic acid A [PMID 33212167]; atrazine [PMID 22378314]; benzo[a]pyrene [PMID 21839799, 22178795, 27901495, 32234424]; benzo[a]pyrene diol epoxide I [PMID 20018196]; bisphenol A [PMID 37567409]; cisplatin [PMID 27392435]; cobalt dichloride [PMID 19320972]; copper(II) sulfate [PMID 19549813]; coumestrol [PMID 19167446]; cyclosporin A [PMID 25562108, 27989131]; dorsomorphin [PMID 27188386]; irinotecan [PMID 18927307]; ivermectin [PMID 32959892]; lead(0) [PMID 28903495].
PGM2L1 is affected by methyl methanesulfonate [PMID 23649840]; methylmercury chloride [PMID 23103053, 23179753]; methylparaben [PMID 31745603]; naphthoquinone [PMID 23811387]; paracetamol [PMID 22230336, 26497421, 29067470, 33387578]; phenobarbital [PMID 19159669]; pirinixic acid [PMID 19710929]; potassium chromate [PMID 22714537]; progesterone [PMID 20660070]; quercetin [PMID 21632981]; sodium arsenite [PMID 34032870]; sunitinib [PMID 31533062]; temozolomide [PMID 31758290]; thapsigargin [PMID 29453283]; torcetrapib [PMID 23228038]; trichostatin A [PMID 24935251, 26272509, 27188386, 28542535]; urethane [PMID 28818685]; valproic acid [PMID 23179753, 24383497, 24935251, 25979313, 26272509, 27188386 and 2 more].
PGM2L1 is in a complex with RORA.